snRNA-activating protein complex subunit 5
KEGG ortholog K15211
Symbol: SNAPC5

[Genes in model organisms]
- Homo sapiens (human): SNAPC5
- Mus musculus (house mouse): Snapc5
- Rattus norvegicus (rat): Snapc5
